Type: synthetic organic

Targets:
1. cyclin dependent kinase 4 [CDK4] (inhibitor, inhibition; pIC50 8.4; human; PMID 24417566)
2. cyclin dependent kinase 6 [CDK6] (inhibitor, inhibition; pIC50 8.0; human; PMID 24417566)
3. NUAK family kinase 1 [NUAK1] (inhibitor, inhibition; pIC50 8.3; human; PMID 24417566)

Ligand: narazaciclib